small VCP/p97-interacting protein
KEGG ortholog K14014
Symbol: SVIP

Pathways:
  Protein processing in endoplasmic reticulum (map04141)

Genes in model organisms:
  Homo sapiens (human): SVIP
  Mus musculus (house mouse): Svip
  Drosophila melanogaster (fruit fly): Svip
  Rattus norvegicus (rat): Svip
  Danio rerio (zebrafish): svip

References:
  Nagahama M et al. SVIP is a novel VCP/p97-interacting protein whose expression causes cell vacuolation. Mol Biol Cell 14:262-73 (2003) doi:10.1091/mbc.02-07-0115
  Ballar P et al. Identification of SVIP as an endogenous inhibitor of endoplasmic reticulum-associated degradation. J Biol Chem 282:33908-14 (2007) doi:10.1074/jbc.M704446200
